UDP-α-D-glucuronate biosynthesis (from myo-inositol)

Organism: Arabidopsis thaliana
Source: AraCyc 15.0

Identifier: PWY-4841
Synonyms: UDP-D-GlcA biosynthesis; UDP-D-glucuronic acid biosynthesis; inositol oxidation pathway
Pathway class: Cyclitol Degradation; UDP-sugar Biosynthesis
Linked pathways: UDP-α-D-glucuronate -> UDP-D-galacturonate biosynthesis I (from UDP-D-glucuronate) -> UDP-D-xylose biosynthesis
Evidence: experimental
References: PMID 14976233, 15660207, 11554483, 5570433

Summary:
General Background

In plants, a large amount of the cell-wall biomass is derived from the precursor UDP-glucuronate (UDP-GlcA) through the complex interconversion of nucleotide sugars (for review see [PMID 15134748]). UDP-GlcA is converted to a number of other sugars including UDP-galacturonate, UDP-xylose and UDP-arabinose. UDP-GlcA is synthesized in plants via two independent routes. The more predominant route involves the direct oxidation of UDP-glucose by UDP-glucose dehydrogenase (see UDP-α-D-glucose + H2O + 2 NAD+ => 3 H+ + UDP-α-D-glucuronate + 2 NADH). A second pathway (this pathway) however has been described in plants and relies on the oxygenation of myo-inositol. Free myo-inositol is synthesized from glucose-6-phosphate, phytate or acquired from exogenous sources.

Key Notes on the Enzymes: Within the inositol oxygenase pathway, myo-inositol is converted into free GlcA by myo-inositol oxygenase (MIOX, EC 1.13.99.1). This enzyme is a key committing step in the pathway as it catalyzes the thermodynamically irreversible oxygenative cleavage of myo-inositol to GlcA. The second step of the pathway involves the conversion of GlcA into GlcA 1-phosphate. This reaction is catalyzed by a glucuronokinase in the presence of ATP and Mg2+. This catalytic activity has been reported in several plants (for example, Zea mays, Nicotiana tabacum, and Glycine max ). It was first characterized in more detail only in Phaseolus aureus and Lilium longifolium [PMID 192151, 13661996], but work on the latter enzyme eventually allowed for the identification of a full-length functional glucuronokinase in Arabidopsis thaliana [PMID 19951951]. The last step of the pathway is catalyzed by enzymes with UDP-glucuronate pyrophosphate activity. One enzyme partially purified from barley seedlings was shown to catalyze the conversion of GlcA 1-phosphate into UDP-GlcA [PMID 5570433]. The study of this enzyme suggested that the production of UDP-GlcA from myo-inositol might be the predominant route in young barley seedlings. A second enzyme isolated from pea sprouts was also shown to catalyze this reaction. Interestingly, this enzyme was able to convert a wide range of monosaccharides 1-phosphate to their activated UDP-sugar form. This enzyme was postulated to be involved in the formation of UDP-sugars at the end of salvage pathways in higher plants [PMID 15326166].

Reaction steps:
1. oxygen + myo-inositol => D-glucopyranuronate + H+ + H2O (EC 1.13.99.1; MYO-INOSITOL-OXYGENASE-RXN)
   enzyme: myo-inositol oxygenase, encoded by AT1G14520.3; evidence: computational
   enzyme: myo-inositol oxygenase, encoded by MIOX2 (AT2G19800.1), MIOX1 (AT1G14520.1); evidence: experimental, PMID 15660207
   enzyme: inositol oxygenase, encoded by AT5G56640.1; evidence: computational
   enzyme: myo-inositol oxygenase, encoded by MIOX4 (AT4G26260.2); evidence: experimental, PMID 14976233
2. D-glucopyranuronate + ATP => H+ + α-D-glucuronate 1-phosphate + ADP (EC 2.7.1.43; GLUCURONOKINASE-RXN)
   enzyme: glucuronokinase, encoded by AT3G01640.2, AT5G14470.1; evidence: computational
   enzyme: glucuronokinase, encoded by GlcAK (AT3G01640.1); cofactors: Mg2+; Km ATP 555 µM, D-glucuronate 697 µM; evidence: experimental, PMID 19951951. Note: The Vmax (nmol min^-1 μg^-1) was 12.2 for GlcA and 12.6 for ATP. The kcat (s^-1) was 8.3 for GlcA and 8.5 for ATP. The Hill coefficient calculated for ATP was 1.54 [PMID 19951951].
3. H+ + α-D-glucuronate 1-phosphate + UTP <=> UDP-α-D-glucuronate + diphosphate (EC 2.7.7.44; 2.7.7.44-RXN)
   enzyme: glucuronate-1-phosphate uridylyltransferase, encoded by AT5G52560.1; Km UDP-α-D-glucuronate 560 µM, diphosphate 150 µM, UTP 140 µM, α-D-glucuronate 1-phosphate 130 µM; evidence: experimental, PMID 17341835, 16757173. Note: The Vmax for the forward reaction (UDP-GlcA-forming) was measured as 3.47 +/- 0.18 nmol min^-1. The Vmax for the reverse reaction (GlcA-1-P-forming) was measured as 4.25 +/- 0.17 nmol min^-1. The kcat/Km value was 3.1 x 10^5 s^-1 M^-1 [PMID 16757173].  An activity of 51.4 +/- 3.6 units/mg protein, a kcat of 67 s^-1, and a kcat/Km of 7.1 x 10^5 M^-1 s^-1 was measured for this UDP-sugar formation reaction in the presence of 1 mM of the GlcA-1-P and 1 mM UTP. A somewhat different Km of 94 μM for α-D-glucuronate 1-phosphate was also measured in this assay [PMID 17341835].

Genes (7): MIOX1, MIOX2, MIOX5, MIOX4, GLCAK, AT5G14470, USP
